Complex: AMPK complex, alpha1-beta1-gamma2 variant
Organism: Homo sapiens
Complex Portal accession: CPX-5786
Also called: AMPK complex; AMP-activated protein kinase complex
Assembly: Heterotrimer

Energy sensor serine/threonine kinase that plays a key role in regulating cellular energy metabolism. Energy stress manifests as a drop in the ratio of adenosine triphosphate (ATP) to AMP/ADP, which activates AMPK's kinase activity, allowing it to upregulate ATP-generating catabolic pathways and to reduce energy-consuming catabolic pathways and cellular programs: inhibits protein, carbohydrate and lipid biosynthesis, as well as cell growth and proliferation. AMPK acts via direct phosphorylation of metabolic enzymes, and by longer-term effects via phosphorylation of transcription regulators.

Properties: Heterotrimer consisting of a catalytic alpha-subunit (PRKAA1 or PRKAA2), a scaffolding beta-subunit (PRKAB1 or PRKAB2) and a regulatory gamma-subunit (PRKAG1, PRKAG2 or PRKAG3) subunits. The beta scaffolding subunit mediates AMPK assembly by bridging alpha and gamma subunits. Alterations in AMP/ATP ratio are sensed by the gamma subunit through four cystathionine beta-synthase (CBS) motifs forming three AMP binding sites, two of which are exchangeable with ATP. The alpha catalytic subunit contains an N-terminal Ser/Thr kinase domain (KD), a putative autoinhibitory domain (AID) and a C-terminal region required for beta subunit binding. AMPK is activated (approximately 1000-fold) via phosphorylation of a conserved threonine in the activation loop of the KD by upstream protein kinases. Binding of AMP to the non-catalytic gamma subunit results in allosteric activation, inducing phosphorylation on Thr-183 of the alpha subunit.

Gene Ontology: AMP-activated protein kinase activity (GO:0004679); cellular response to nutrient levels (GO:0031669); ATP binding (GO:0005524); nucleotide-activated protein kinase complex (GO:0031588); AMP binding (GO:0016208); [hydroxymethylglutaryl-CoA reductase (NADPH)] kinase activity (GO:0047322)

Components:
PRKAA1 (5'-AMP-activated protein kinase catalytic subunit alpha-1, UniProt Q13131), 1 copy
PRKAG2 (5'-AMP-activated protein kinase subunit gamma-2, UniProt Q9UGJ0), 1 copy
PRKAB1 (5'-AMP-activated protein kinase subunit beta-1, UniProt Q9Y478), 1 copy

EC: 2.7.11.1, 2.7.11.26, 2.7.11.27, 2.7.11.31
Rhea reactions: RHEA:12801, RHEA:17989, RHEA:20333, RHEA:23172, RHEA:46608, RHEA:53904
Reactome: R-HSA-380961, R-HSA-6805467
ChEMBL targets: CHEMBL3038451
hu.MAP: huMAP3_01652.1
Evidence: biological system reconstruction evidence based on paralogy evidence used in manual assertion (ECO:0005546)
References: PMID 30423971